3-(imidazol-5-yl)lactate salvage

Source: MetaCyc pathway diagram

Processes:
1. imidazole-lactate + NAD(P)+ <=> H+ + imidazole-pyruvate + NAD(P)H
   catalysed by: imidazole-lactate oxidase [cell outer membrane]; imidazol-pyruvate reductase (inhibited by NADPH, imidazole-pyruvate, (indol-3-yl)pyruvate)
2. glu + imidazole-pyruvate <=> 2-oxoglutarate + his
   catalysed by: histidine-2-oxooglutarate aminotransferase; histidine-2-oxoglutarate aminotransferase

Identifier: PWY-5029
